Other reactions (part 7 of 10)

ModelSEED model template for Gram-negative bacteria, version 7. Each reaction is followed by the functional roles that bring it into a model.

NADH + H+ + trans-3-cis-11-vacceoyl-[acyl-carrier protein] <=> NAD + Octadecenoyl-ACP (rxn08398; gapfilling)
NADPH + H+ + trans-3-cis-11-vacceoyl-[acyl-carrier protein] <=> NADP + Octadecenoyl-ACP (rxn08399; gapfilling)
4 H+ + core oligosaccharide lipid A + (enterobacterial common antigen)x4 undecaprenyl-diphosphate <=> Bactoprenyl diphosphate + (enterobacterial common antigen)x4 core oligosaccharide lipid A (rxn08407; gapfilling)
2 Undecaprenyl-diphospho N-acetylglucosamine-N-acetylmannosaminuronate-N-acetamido-4,6-dideoxy-D-galactose <=> Bactoprenyl diphosphate + (enterobacterial common antigen)x2 undecaprenyl-diphosphate (rxn08408; gapfilling)
(enterobacterial common antigen)x2 undecaprenyl-diphosphate + Undecaprenyl-diphospho N-acetylglucosamine-N-acetylmannosaminuronate-N-acetamido-4,6-dideoxy-D-galactose <=> Bactoprenyl diphosphate + (enterobacterial common antigen)x3 undecaprenyl-diphosphate (rxn08409; gapfilling)
(enterobacterial common antigen)x3 undecaprenyl-diphosphate + Undecaprenyl-diphospho N-acetylglucosamine-N-acetylmannosaminuronate-N-acetamido-4,6-dideoxy-D-galactose <=> Bactoprenyl diphosphate + (enterobacterial common antigen)x4 undecaprenyl-diphosphate (rxn08410; gapfilling)
3 H+ + kdo2-lipid iva + Hexadecenoyl-ACP => ACP + KDO(2)-lipid IV(A) with palmitoleoyl (rxn08417; gapfilling)
Myristoyl-ACP + KDO(2)-lipid IV(A) with palmitoleoyl => ACP + cold adapted KDO(2)-lipid (A) (rxn08418; gapfilling)
3 (2,3-Dihydroxybenzoyl)adenylate + 3 L-seryl-AMP <=> 6 AMP + 12 H+ + Enterobactin (rxn08420; gapfilling)
3 H2O + Enterobactin <=> 3 H+ + 3 2,3-dihydroxybenzoylserine (rxn08421; gapfilling)
D-fructose-6-phosphate <=> Glyceraldehyde3-phosphate + Glycerone (rxn08429; gapfilling)
H2O + D-fructose-6-phosphate => Phosphate + D-Fructose (rxn08430; gapfilling)
H2O + Tetradecenoyl-ACP => ACP + tetradecenoate (rxn08435; gapfilling)
H2O + Palmitoyl-ACP => Palmitate + ACP (rxn08436; gapfilling)
H2O + Hexadecenoyl-ACP => ACP + hexadecenoate (rxn08437; gapfilling)
H2O + Decanoyl-CoA => CoA + H+ + Decanoate (rxn08439; gapfilling)
H2O + Lauroyl-CoA => CoA + H+ + ddca (rxn08440; gapfilling)
  requires: Acyl-CoA thioesterase II (EC 3.1.2.-)
H2O + Myristoyl-CoA => CoA + H+ + Myristic acid (rxn08441; gapfilling)
  requires: Acyl-CoA thioesterase II (EC 3.1.2.-)
H2O + Tetradecenoyl-CoA => CoA + 2 H+ + tetradecenoate (rxn08442; gapfilling)
  requires: Acyl-CoA thioesterase II (EC 3.1.2.-)
H2O + Hexadecenoyl-CoA => CoA + 2 H+ + hexadecenoate (rxn08443; gapfilling)
H2O + Octadecenoyl-CoA => CoA + 2 H+ + octadecenoate (rxn08445; gapfilling)
H2O + Hexanoyl-CoA => CoA + H+ + Hexanoate (rxn08446; gapfilling)
H2O + Octanoyl-CoA => CoA + H+ + octanoate (rxn08447; gapfilling)
NADH + FAD + 2 H+ <=> NAD + FADH2 (rxn08458; conditional)
  requires: NAD(P)H-flavin reductase (EC 1.5.1.29) (EC 1.16.1.3)
NAD + hydroxymethylglutathione <=> NADH + H+ + S-Formylglutathione (rxn08460; gapfilling)
GSH + Formaldehyde <=> hydroxymethylglutathione (rxn08463; gapfilling)
FADH2 + 2 Fe+3 <=> FAD + 3 H+ + 2 Fe+2 (rxn08491; gapfilling)
Enterobactin + Fe+3 <=> Fe-enterochlin (rxn08502; spontaneous)
NADPH + H+ + flavodoxin (oxidized) <=> NADP + flavodoxin (reduced) (rxn08519; gapfilling)
NADH + 2 H+ + Riboflavin <=> NAD + Reduced riboflavin (rxn08521; conditional)
  requires: NAD(P)H-flavin reductase (EC 1.5.1.41) (EC 1.16.1.3)
H2O + fructoselysine Phosphate <=> L-Lysine + H+ + D-glucose-6-phosphate (rxn08530; gapfilling)
ATP + fructoselysine => ADP + fructoselysine Phosphate (rxn08532; gapfilling)
  requires: Fructoselysine kinase (EC 2.7.1.-)
H2O + D-Galactose 1-phosphate => Phosphate + Galactose (rxn08571; gapfilling)
  requires: Glucose-1-phosphatase (EC 3.1.3.10)
H2O + O2 + gamma-glutamyl-putrescine => NH3 + H2O2 + gamma-glutamyl-gamma-butyraldehyde (rxn08603; gapfilling)
ATP + L-Glutamate + Putrescine => ADP + Phosphate + H+ + gamma-glutamyl-putrescine (rxn08604; gapfilling)
Glycogen <=> branching glycogen (rxn08605; gapfilling)
Acetyl-CoA + D-Glucose => CoA + 6-Acetyl-D-glucose (rxn08607; gapfilling)
NADPH + H+ + GDP-4-oxo-L-fucose <=> NADP + GDP-L-fucose (rxn08666; gapfilling)
H2O + GppppG <=> 2 GDP (rxn08667; gapfilling)
  requires: Bis(5'-nucleosyl)-tetraphosphatase, symmetrical (EC 3.6.1.41)
2 GSH + glutaredoxin (oxidized) <=> Oxidized glutathione + glutaredoxin (reduced) (rxn08670; gapfilling)
H2O + D-Glucuronate 1-phosphate => Phosphate + H+ + Glucuronate (rxn08684; gapfilling)
2 O2 + H2S => Sulfate + H+ (rxn08688; gapfilling)
Hexadecenoyl-CoA <=> H+ + (2E)-Hexadecenoyl-CoA (rxn08706; gapfilling)
Acetyl-CoA + Hexanoate <=> Acetate + Hexanoyl-CoA (rxn08733; gapfilling)
CoA + 3-Oxostearoyl-CoA <=> Acetyl-CoA + H+ + Palmitoyl-CoA (rxn08767; gapfilling)
3 H+ + core oligosaccharide lipid A + undecaprenyl phosphate-4-amino-4-deoxy-L-arabinose <=> Undecaprenylphosphate + 4-Amino-4-deoxy-L-arabinose modified core oligosaccharide lipid A (rxn08772; gapfilling)
H2O + L-alanine-D-glutamate-meso-2,6-diaminoheptanedioate <=> meso-2,6-Diaminopimelate + L-alanine-D-glutamate (rxn08773; gapfilling)
H2O + L-alanine-L-glutamate <=> L-Glutamate + L-Alanine (rxn08775; gapfilling)
2-Acyl-sn-glycero-3-phosphoethanolamine dodecanoyl + Phosphatidylglycerol didodecanoyl <=> Glycerophosphoethanolamine + acyl phosphatidylglycerol dodecanoyl (rxn08824; gapfilling)
2-Acyl-sn-glycero-3-phosphoethanolamine tetradecanoyl + Phosphatidylglycerol ditetradecanoyl <=> Glycerophosphoethanolamine + acyl phosphatidylglycerol tetradecanoyl (rxn08825; gapfilling)
2-Acyl-sn-glycero-3-phosphoethanolamine tetradec-7-enoyl + Phosphatidylglycerol ditetradec-7-enoyl <=> Glycerophosphoethanolamine + acyl phosphatidylglycerol tetradec-7-enoyl (rxn08826; gapfilling)
2-Acyl-sn-glycero-3-phosphoethanolamine (n-C16:0) + Phosphatidylglycerol dihexadecanoyl <=> Glycerophosphoethanolamine + acyl phosphatidylglycerol hexadecanoyl (rxn08827; gapfilling)
2-Acyl-sn-glycero-3-phosphoethanolamine hexadec-9-enoyl + Phosphatidylglycerol dihexadec-9-enoyl <=> Glycerophosphoethanolamine + acyl phosphatidylglycerol hexadec-9-enoyl (rxn08828; gapfilling)
2-Acyl-sn-glycero-3-phosphoethanolamine (n-C18:0) + Phosphatidylglycerol dioctadecanoyl <=> Glycerophosphoethanolamine + acyl phosphatidylglycerol octadecanoyl (rxn08829; gapfilling)
2-Acyl-sn-glycero-3-phosphoethanolamine octadec-11-enoyl + Phosphatidylglycerol dioctadec-11-enoyl <=> Glycerophosphoethanolamine + acyl phosphatidylglycerol octadec-11-enoyl (rxn08830; gapfilling)
2-Acyl-sn-glycero-3-phosphoglycerol dodecanoyl + Phosphatidylglycerol didodecanoyl <=> Glycerophosphoglycerol + acyl phosphatidylglycerol dodecanoyl (rxn08831; gapfilling)
2-Acyl-sn-glycero-3-phosphoglycerol tetradecanoyl + Phosphatidylglycerol ditetradecanoyl <=> Glycerophosphoglycerol + acyl phosphatidylglycerol tetradecanoyl (rxn08832; gapfilling)
2-Acyl-sn-glycero-3-phosphoglycerol tetradec-7-enoyl + Phosphatidylglycerol ditetradec-7-enoyl <=> Glycerophosphoglycerol + acyl phosphatidylglycerol tetradec-7-enoyl (rxn08833; gapfilling)
2-Acyl-sn-glycero-3-phosphoglycerol hexadecanoyl + Phosphatidylglycerol dihexadecanoyl <=> Glycerophosphoglycerol + acyl phosphatidylglycerol hexadecanoyl (rxn08834; gapfilling)
2-Acyl-sn-glycero-3-phosphoglycerol hexadec-9-enoyl + Phosphatidylglycerol dihexadec-9-enoyl <=> Glycerophosphoglycerol + acyl phosphatidylglycerol hexadec-9-enoyl (rxn08835; gapfilling)
2-Acyl-sn-glycero-3-phosphoglycerol octadecanoyl + Phosphatidylglycerol dioctadecanoyl <=> Glycerophosphoglycerol + acyl phosphatidylglycerol octadecanoyl (rxn08836; gapfilling)
2-Acyl-sn-glycero-3-phosphoglycerol octadec-11-enoyl + Phosphatidylglycerol dioctadec-11-enoyl <=> Glycerophosphoglycerol + acyl phosphatidylglycerol octadec-11-enoyl (rxn08837; gapfilling)
Malonyl-acyl-carrierprotein- => CO2 + Acetyl-ACP (rxn08861; conditional)
H2O + two disacharide linked murein units, pentapeptide crosslinked tetrapeptide (A2pm->D-ala) (middle of chain) <=> D-Alanine + two disacharide linked murein units, tetrapeptide corsslinked tetrapeptide (A2pm->D-ala) (middle of chain) (rxn08890; gapfilling)
  requires: D-alanyl-D-alanine carboxypeptidase (EC 3.4.16.4)
H2O + three disacharide linked murein units (pentapeptide crosslinked tetrapeptide (A2pm->D-ala) tetrapeptide corsslinked tetrapeptide (A2pm->D-ala)) (middle of chain) <=> D-Alanine + three disacharide linked murein units (tetrapeptide crosslinked tetrapeptide (A2pm->D-ala) & tetrapeptide corsslinked tetrapeptide (A2pm->D-ala)) (middle of chain) (rxn08891; gapfilling)
H2O + two linked disacharide pentapeptide and tetrapeptide murein units (uncrosslinked, middle of chain) <=> D-Alanine + two linked disacharide tetrapeptide murein units (uncrosslinked, middle of chain) (rxn08893; gapfilling)
  requires: D-alanyl-D-alanine carboxypeptidase (EC 3.4.16.4)
H2O + two linked disacharide pentapeptide and tripeptide murein units (uncrosslinked, middle of chain) <=> D-Alanine + two linked disacharide tetrapeptide and tripeptide murein units (uncrosslinked, middle of chain) (rxn08894; gapfilling)
H2O + two disacharide linked murein units, tetrapeptide corsslinked tetrapeptide (A2pm->D-ala) (middle of chain) <=> two linked disacharide tetrapeptide murein units (uncrosslinked, middle of chain) (rxn08895; gapfilling)
  requires: D-alanyl-D-alanine carboxypeptidase (EC 3.4.16.4) OR Murein endopeptidase OR Murein-DD-endopeptidase (EC 3.4.99.-)
H2O + two disacharide linked murein units, tripeptide crosslinked tetrapeptide (A2pm->D-ala) (middle of chain) <=> two linked disacharide tetrapeptide and tripeptide murein units (uncrosslinked, middle of chain) (rxn08896; gapfilling)
  requires: Murein endopeptidase OR Murein-DD-endopeptidase (EC 3.4.99.-)
H2O + two disacharide linked murein units, pentapeptide crosslinked tetrapeptide (A2pm->D-ala) (middle of chain) <=> two linked disacharide pentapeptide and tetrapeptide murein units (uncrosslinked, middle of chain) (rxn08897; gapfilling)
  requires: Murein-DD-endopeptidase (EC 3.4.99.-)
H2O + three disacharide linked murein units (tetrapeptide crosslinked tetrapeptide (A2pm->D-ala) & tetrapeptide corsslinked tetrapeptide (A2pm->D-ala)) (middle of chain) <=> three disacharide linked murein units (tetrapeptide crosslinked tetrapeptide (A2pm->D-ala), one uncrosslinked tetrapaptide) (middle of chain) (rxn08898; gapfilling)
  requires: D-alanyl-D-alanine carboxypeptidase (EC 3.4.16.4)
H2O2 + L-Methionine <=> H2O + L-Methionine Sulfoxide (rxn08912; gapfilling)
H2O2 + L-Methionine <=> H2O + L-methionine-R-sulfoxide (rxn08913; gapfilling)
trdrd + L-Methionine Sulfoxide <=> H2O + L-Methionine + trdox (rxn08918; gapfilling)
  requires: Biotin sulfoxide reductase OR Free methionine-(S)-sulfoxide reductase
trdrd + L-methionine-R-sulfoxide <=> H2O + L-Methionine + trdox (rxn08919; gapfilling)
H2O + two disacharide linked murein units, pentapeptide crosslinked tetrapeptide (A2pm->D-ala) (middle of chain) <=> Ala-Ala + two disacharide linked murein units, tripeptide crosslinked tetrapeptide (A2pm->D-ala) (middle of chain) (rxn08926; gapfilling)
H2O + two linked disacharide tetrapeptide murein units (uncrosslinked, middle of chain) <=> D-Alanine + two linked disacharide tetrapeptide and tripeptide murein units (uncrosslinked, middle of chain) (rxn08927; gapfilling)
H2O + two linked disacharide tetrapeptide and tripeptide murein units (uncrosslinked, middle of chain) <=> D-Alanine + two linked disacharide tripeptide murein units (uncrosslinked, middle of chain) (rxn08929; gapfilling)
H2O + two disacharide linked murein units, pentapeptide corsslinked tripeptide (A2pm->A2pm) (middle of chain) <=> Ala-Ala + two disacharide linked murein units, tripeptide crosslinked tripeptide (A2pm->A2pm) (middle of chain) (rxn08930; gapfilling)
H2O + two disacharide linked murein units, tripeptide crosslinked tripeptide (A2pm->A2pm) (middle of chain) <=> two linked disacharide tripeptide murein units (uncrosslinked, middle of chain) (rxn08931; gapfilling)
H2O + two disacharide linked murein units, pentapeptide corsslinked tripeptide (A2pm->A2pm) (middle of chain) <=> two linked disacharide pentapeptide and tripeptide murein units (uncrosslinked, middle of chain) (rxn08932; gapfilling)
two linked disacharide tetrapeptide murein units (uncrosslinked, middle of chain) <=> 2 N-Acetyl-D-glucosamine(anhydrous)N-Acetylmuramyl-tetrapeptide (rxn08937; gapfilling)
  requires: Membrane-bound lytic murein transglycosylase E (EC 3.2.1.-) OR Membrane-bound lytic murein transglycosylase A precursor (EC 3.2.1.-)
two linked disacharide tetrapeptide and tripeptide murein units (uncrosslinked, middle of chain) <=> N-Acetyl-D-glucosamine(anhydrous)N-Acetylmuramyl-tripeptide + N-Acetyl-D-glucosamine(anhydrous)N-Acetylmuramyl-tetrapeptide (rxn08938; gapfilling)
  requires: Membrane-bound lytic murein transglycosylase E (EC 3.2.1.-)
two linked disacharide tripeptide murein units (uncrosslinked, middle of chain) <=> 2 N-Acetyl-D-glucosamine(anhydrous)N-Acetylmuramyl-tripeptide (rxn08939; gapfilling)
  requires: Membrane-bound lytic murein transglycosylase A precursor (EC 3.2.1.-)
three disacharide linked murein units (tetrapeptide crosslinked tetrapeptide (A2pm->D-ala), one uncrosslinked tetrapaptide) (middle of chain) <=> N-Acetyl-D-glucosamine(anhydrous)N-Acetylmuramyl-tetrapeptide + two disacharide linked murein units, tetrapeptide corsslinked tetrapeptide (A2pm->D-ala) (middle of chain) (rxn08940; gapfilling)
  requires: Membrane-bound lytic murein transglycosylase E (EC 3.2.1.-) OR Membrane-bound lytic murein transglycosylase A precursor (EC 3.2.1.-)
H2O + D-mannose-6-phosphate => Phosphate + D-Mannose (rxn08948; gapfilling)
H2O + dIMP => Phosphate + Deoxyinosine (rxn09010; gapfilling)
  requires: Nucleotidase YfbR, HD superfamily
H2O + dITP => Phosphate + H+ + dIDP (rxn09011; gapfilling)
H2O + dATP => PPi + 2 H+ + dAMP (rxn09013; gapfilling)
H2O + GTP => Guanosine + Triphosphate (rxn09016; gapfilling)
4 H+ + core oligosaccharide lipid A + (O16 antigen)x4 undecaprenyl diphosphate <=> Bactoprenyl diphosphate + (O16 antigen)x4 core oligosaccharide lipid A (rxn09021; gapfilling)
2 O16 antigen undecaprenyl diphosphate <=> Bactoprenyl diphosphate + (O16 antigen)x2 undecaprenyl diphosphate (rxn09022; gapfilling)
  requires: O-antigen polymerase
(O16 antigen)x2 undecaprenyl diphosphate + O16 antigen undecaprenyl diphosphate <=> Bactoprenyl diphosphate + (O16 antigen)x3 undecaprenyl diphosphate (rxn09023; gapfilling)
  requires: regulator of length of O-antigen component of lipopolysaccharide chains
(O16 antigen)x3 undecaprenyl diphosphate + O16 antigen undecaprenyl diphosphate <=> Bactoprenyl diphosphate + (O16 antigen)x4 undecaprenyl diphosphate (rxn09024; gapfilling)
  requires: regulator of length of O-antigen component of lipopolysaccharide chains
Acetyl-CoA + rhamanosyl-N-acetylglucosamyl-undecaprenyl diphosphate => CoA + O-acetyl-rhamanosyl-N-acetylglucosamyl-undecaprenyl diphosphate (rxn09025; gapfilling)
UDP-D-galacto-1,4-furanose + glucosyl-O-acetyl-rhamanosyl-N-acetylglucosamyl-undecaprenyl diphosphate <=> UDP + galactofuranosyl-glucosyl-O-acetyl-rhamanosyl-N-acetylglucosamyl-undecaprenyl diphosphate (rxn09027; gapfilling)
UDP-glucose + O-acetyl-rhamanosyl-N-acetylglucosamyl-undecaprenyl diphosphate <=> UDP + glucosyl-O-acetyl-rhamanosyl-N-acetylglucosamyl-undecaprenyl diphosphate (rxn09028; gapfilling)
UDP-glucose + galactofuranosyl-glucosyl-O-acetyl-rhamanosyl-N-acetylglucosamyl-undecaprenyl diphosphate <=> UDP + O16 antigen undecaprenyl diphosphate (rxn09029; gapfilling)
Octadecenoyl-CoA <=> (2E)-Octadecenoyl-CoA (rxn09038; gapfilling)
S-Adenosyl-L-methionine + 2-Octaprenyl-6-methoxy-1,4-benzoquinol <=> S-Adenosyl-homocysteine + H+ + 2-Octaprenyl3-methyl-6-methoxy- 1,4-benzoquinol (rxn09039; gapfilling)
  requires: 2-methoxy-6-polyprenyl-1,4-benzoquinol methylase (EC 2.1.1.201)
0.5 O2 + 2-Octaprenyl3-methyl-6-methoxy- 1,4-benzoquinol => 2-Octaprenyl-3-methyl-5-hydroxy-6-methoxy-1,4-benzoquinol (rxn09040; gapfilling)
3 H2O + 2 ATP + NAD + 2-Octaprenyl3-methyl-6-methoxy- 1,4-benzoquinol => NADH + 2 ADP + 2 Phosphate + 3 H+ + 2-Octaprenyl-3-methyl-5-hydroxy-6-methoxy-1,4-benzoquinol (rxn09041; gapfilling)
H2O + 1,2-didodecanoyl-sn-glycerol 3-phosphate => Phosphate + H+ + 1,2-Diacyl-sn-glycerol didodecanoyl (rxn09062; gapfilling)
H2O + 1,2-ditetradecanoyl-sn-glycerol 3-phosphate => Phosphate + H+ + 1,2-Diacyl-sn-glycerol ditetradecanoyl (rxn09063; gapfilling)
H2O + 1,2-ditetradec-7-enoyl-sn-glycerol 3-phosphate => Phosphate + H+ + 1,2-Diacyl-sn-glycerol ditetradec-7-enoyl (rxn09064; gapfilling)
H2O + 1,2-dihexadecanoyl-sn-glycerol 3-phosphate => Phosphate + H+ + 1,2-Diacyl-sn-glycerol dihexadecanoyl (rxn09065; gapfilling)
H2O + 1,2-dihexadec-9-enoyl-sn-glycerol 3-phosphate => Phosphate + H+ + 1,2-Diacyl-sn-glycerol dihexadec-9-enoyl (rxn09066; gapfilling)
H2O + 1,2-dioctadecanoyl-sn-glycerol 3-phosphate => Phosphate + H+ + 1,2-Diacyl-sn-glycerol dioctadecanoyl (rxn09067; gapfilling)
H2O + 1,2-dioctadec-11-enoyl-sn-glycerol 3-phosphate => Phosphate + H+ + 1,2-Diacyl-sn-glycerol dioctadec-11-enoyl (rxn09068; gapfilling)
3-phosphoadenylylsulfate + glutaredoxin (reduced) <=> Adenosine 3-5-bisphosphate + H+ + Sulfite + glutaredoxin (oxidized) (rxn09069; gapfilling)
  requires: Glutaredoxin 2 OR Glutaredoxin 1 OR Glutaredoxin 3 (Grx3)
NAD + Pyridoxine phosphate <=> NADH + Pyridoxal phosphate + H+ (rxn09071; gapfilling)
NAD + 4-(Phosphonooxy)-threonine + 1-deoxy-D-xylulose5-phosphate => 2 H2O + NADH + Phosphate + CO2 + H+ + Pyridoxine phosphate (rxn09072; gapfilling)
2 H+ + kdo2-lipid a + phosphatidylethanolamine dihexadec-9enoyl <=> 1,2-Diacyl-sn-glycerol dihexadec-9-enoyl + phosphoethanolamine KDO(2)-lipid (A) (rxn09082; gapfilling)
2 H+ + kdo2-lipid a + phosphatidylethanolamine dioctadec-11-enoyl <=> 1,2-Diacyl-sn-glycerol dioctadec-11-enoyl + phosphoethanolamine KDO(2)-lipid (A) (rxn09083; gapfilling)
6 H2O + Phytate => 6 Phosphate + 6 H+ + L-Inositol (rxn09119; gapfilling)
Succinate + Propionyl-CoA <=> Succinyl-CoA + Propionate (rxn09174; gapfilling)
  requires: Propionyl-CoA:succinyl-CoA transferase
1.5 O2 + ProtoporphyrinogenIX => 3 H2O + Protoporphyrin (rxn09179; gapfilling)
2 O2 + Ubiquinol-8 => 2 H+ + 2 O2- + Ubiquinone-8 (rxn09219; gapfilling)
2 O2 + Menaquinol 8 => 2 H+ + 2 O2- + Menaquinone 8 (rxn09220; gapfilling)
ATP + H+ + Ribose 1-phosphate => ADP + Ribose 1,5-bisphosphate (rxn09221; gapfilling)
H2O + ribose-5-phosphate => Phosphate + D-Ribose (rxn09222; gapfilling)
ADP + glutaredoxin (reduced) <=> H2O + dADP + glutaredoxin (oxidized) (rxn09231; gapfilling)
  requires: Glutaredoxin 2 OR Glutaredoxin 1
GDP + glutaredoxin (reduced) <=> H2O + dGDP + glutaredoxin (oxidized) (rxn09232; gapfilling)
  requires: Glutaredoxin 3 (Grx3)
CDP + glutaredoxin (reduced) <=> H2O + dCDP + glutaredoxin (oxidized) (rxn09233; gapfilling)
  requires: Glutaredoxin 2 OR Glutaredoxin 1
UDP + glutaredoxin (reduced) <=> H2O + dUDP + glutaredoxin (oxidized) (rxn09234; gapfilling)
  requires: Glutaredoxin 2 OR Glutaredoxin 1 OR Glutaredoxin 3 (Grx3)
ATP + flavodoxin (reduced) => H2O + dATP + flavodoxin (oxidized) (rxn09235; gapfilling)
GTP + flavodoxin (reduced) => H2O + dGTP + flavodoxin (oxidized) (rxn09236; gapfilling)
CTP + flavodoxin (reduced) => H2O + dCTP + flavodoxin (oxidized) (rxn09237; gapfilling)
UTP + flavodoxin (reduced) => H2O + dUTP + flavodoxin (oxidized) (rxn09238; gapfilling)
ATP + L-Serine + H+ => PPi + L-seryl-AMP (rxn09245; gapfilling)
Tetradecenoyl-CoA <=> H+ + (2E)-Tetradecenoyl-CoA (rxn09288; gapfilling)
H2O + UDP-N-acetyl-D-galactosamine <=> H+ + UMP + N-Acetyl-D-galactosamine 1-phosphate (rxn09340; gapfilling)
H2O + UDP-galactose <=> 2 H+ + UMP + D-Galactose 1-phosphate (rxn09348; gapfilling)
NAD + UDPglucuronate => NADH + CO2 + UDP-4-keto-pyranose (rxn09351; gapfilling)
L-Glutamate + UDP-4-keto-pyranose <=> 2-Oxoglutarate + uridine 5''-diphospho- (rxn09354; gapfilling)
H2O + UDPglucuronate <=> H+ + UMP + D-Glucuronate 1-phosphate (rxn09355; gapfilling)
ATP + UDP-MurNAc + L-alanine-D-glutamate-meso-2,6-diaminoheptanedioate => ADP + Phosphate + H+ + UDP-N-acetylmuramoyl-L-alanyl-D-gamma-glutamyl-meso-2-6-diaminopimelate (rxn09358; gapfilling)
H2O + UDP-N-acetylmuramoyl-L-alanyl-D-gamma-glutamyl-meso-2,6-diaminopimelate-D-alanine <=> D-Alanine + UDP-N-acetylmuramoyl-L-alanyl-D-gamma-glutamyl-meso-2-6-diaminopimelate (rxn09359; gapfilling)
  requires: Muramoyltetrapeptide carboxypeptidase (EC 3.4.17.13)
ATP + UDP-MurNAc + L-alanine-D-glutamate-meso-2,6-diaminoheptanedioate-D-alanine => ADP + Phosphate + H+ + UDP-N-acetylmuramoyl-L-alanyl-D-gamma-glutamyl-meso-2,6-diaminopimelate-D-alanine (rxn09360; gapfilling)
  requires: UDP-N-acetylmuramate:L-alanyl-gamma-D-glutamyl-meso-diaminopimelate ligase (EC 6.3.2.-)
H2O + undecaprenyl phosphate-4-amino-4-formyl-L-arabinose <=> Formate + H+ + undecaprenyl phosphate-4-amino-4-deoxy-L-arabinose (rxn09363; gapfilling)
UDP-glucose + glycogen(n-1) <=> UDP + Glycogen (rxn09398; gapfilling)
6 NADPH + Acetyl-CoA + 8 H+ + 3 Malonyl-CoA => 2 H2O + 6 NADP + 4 CoA + 3 CO2 + octanoate (rxn09420; gapfilling)
6 NADPH + Acetyl-CoA + 9 H+ + 3 Malonyl-CoA => 3 H2O + 6 NADP + 3 CoA + 3 CO2 + Octanoyl-CoA (rxn09421; gapfilling)
6 NADPH + 6 H+ + 3 Malonyl-acyl-carrierprotein- + Acetyl-ACP => 3 H2O + 6 NADP + 3 CO2 + Octanoyl-ACP + 3 ACP (rxn09422; gapfilling)
2 NADPH + 3 H+ + Malonyl-CoA + tetracosanoate => H2O + 2 NADP + CoA + CO2 + hexacosanoate (rxn09423; gapfilling)
6 NADPH + 9 H+ + 3 Malonyl-CoA + ocdca => 3 H2O + 6 NADP + 3 CoA + 3 CO2 + tetracosanoate (rxn09424; gapfilling)
4 NADPH + 2 O2 + 4 H+ + Malonyl-acyl-carrierprotein- + Palmitoyl-ACP => 5 H2O + 4 NADP + CO2 + ACP + Octadecynoyl-ACP (rxn09425; gapfilling)
3 NADPH + O2 + 3 H+ + Malonyl-acyl-carrierprotein- + Palmitoyl-ACP => 3 H2O + 3 NADP + CO2 + ACP + Octadecenoyl-ACP (rxn09426; gapfilling)
2 NADPH + 3 H+ + Malonyl-CoA + Palmitoyl-CoA => H2O + 2 NADP + CoA + CO2 + strcoa (rxn09427; gapfilling)
2 NADPH + 2 H+ + Malonyl-acyl-carrierprotein- + Palmitoyl-ACP => H2O + 2 NADP + CO2 + ACP + Octadecanoyl-ACP (rxn09428; gapfilling)
2 NADPH + 3 H+ + Malonyl-CoA + Palmitate => H2O + 2 NADP + CoA + CO2 + ocdca (rxn09429; gapfilling)
3 NADPH + O2 + 2 H+ + Myristoyl-ACP + Malonyl-acyl-carrierprotein- => 3 H2O + 3 NADP + CO2 + ACP + Hexadecenoyl-ACP (rxn09430; gapfilling)
2 NADPH + 3 H+ + Malonyl-CoA + Myristoyl-CoA => H2O + 2 NADP + CoA + CO2 + Palmitoyl-CoA (rxn09431; gapfilling)
2 NADPH + H+ + Myristoyl-ACP + Malonyl-acyl-carrierprotein- => H2O + 2 NADP + CO2 + ACP + Palmitoyl-ACP (rxn09432; gapfilling)
2 NADPH + 3 H+ + Malonyl-CoA + Myristic acid => H2O + 2 NADP + CoA + CO2 + Palmitate (rxn09433; gapfilling)
3 NADPH + O2 + 2 H+ + Dodecanoyl-ACP + Malonyl-acyl-carrierprotein- => 3 H2O + 3 NADP + CO2 + ACP + Tetradecenoyl-ACP (rxn09434; gapfilling)
2 NADPH + 3 H+ + Malonyl-CoA + Lauroyl-CoA => H2O + 2 NADP + CoA + CO2 + Myristoyl-CoA (rxn09435; gapfilling)
2 NADPH + 2 H+ + Dodecanoyl-ACP + Malonyl-acyl-carrierprotein- => H2O + 2 NADP + CO2 + Myristoyl-ACP + ACP (rxn09436; gapfilling)
2 NADPH + 3 H+ + Malonyl-CoA + ddca => H2O + 2 NADP + CoA + CO2 + Myristic acid (rxn09437; gapfilling)
2 NADPH + 3 H+ + Malonyl-CoA + Decanoyl-CoA => H2O + 2 NADP + CoA + CO2 + Lauroyl-CoA (rxn09438; gapfilling)
2 NADPH + 2 H+ + Decanoyl-ACP + Malonyl-acyl-carrierprotein- => H2O + 2 NADP + CO2 + Dodecanoyl-ACP + ACP (rxn09439; gapfilling)
2 NADPH + 3 H+ + Malonyl-CoA + Decanoate => H2O + 2 NADP + CoA + CO2 + ddca (rxn09440; gapfilling)
2 NADPH + 3 H+ + Malonyl-CoA + Octanoyl-CoA => H2O + 2 NADP + CoA + CO2 + Decanoyl-CoA (rxn09441; gapfilling)
2 NADPH + 2 H+ + Octanoyl-ACP + Malonyl-acyl-carrierprotein- => H2O + 2 NADP + CO2 + Decanoyl-ACP + ACP (rxn09442; gapfilling)
2 NADPH + 3 H+ + Malonyl-CoA + octanoate => H2O + 2 NADP + CoA + CO2 + Decanoate (rxn09443; gapfilling)
ATP + CoA + octanoate => PPi + AMP + H+ + Octanoyl-CoA (rxn09444; gapfilling)
ATP + CoA + hexacosanoate => PPi + AMP + Hexacosanoyl-CoA (rxn09445; gapfilling)
ATP + CoA + tetracosanoate => PPi + AMP + Lignoceroyl-CoA (rxn09446; gapfilling)
ATP + CoA + octadecynoate => PPi + AMP + Octadecynoyl-CoA (rxn09447; gapfilling)
ATP + CoA + tetradecenoate => PPi + AMP + Tetradecenoyl-CoA (rxn09451; gapfilling)
ATP + CoA + ddca => PPi + AMP + H+ + Lauroyl-CoA (rxn09452; gapfilling)
ATP + CoA + Decanoate => PPi + AMP + H+ + Decanoyl-CoA (rxn09453; gapfilling)
H2O + Octadecynoyl-ACP => ACP + octadecynoate (rxn09454; gapfilling)
H2O + Octadecenoyl-ACP => ACP + octadecenoate (rxn09455; gapfilling)
NADPH + O2 + H+ + Octadecenoyl-CoA => 2 H2O + NADP + Octadecynoyl-CoA (rxn09457; gapfilling)
NADPH + O2 + 2 H+ + strcoa => 2 H2O + NADP + Octadecenoyl-CoA (rxn09458; gapfilling)
NADPH + O2 + 2 H+ + Palmitoyl-CoA => 2 H2O + NADP + Hexadecenoyl-CoA (rxn09459; gapfilling)
NADPH + O2 + 2 H+ + Myristoyl-CoA => 2 H2O + NADP + Tetradecenoyl-CoA (rxn09460; gapfilling)
NAD + (S)-3-Hydroxyhexacosyl-CoA <=> NADH + H+ + 3-Oxohexacosyl-CoA (rxn09461; gapfilling)
3 H2O + 3 NAD + 3 O2 + 3 CoA + Octanoyl-CoA => 3 NADH + 4 Acetyl-CoA + 3 H2O2 + 3 H+ (rxn09462; gapfilling)
3 H2O + 3 NAD + 3 O2 + 3 CoA + Lignoceroyl-CoA => 3 NADH + 3 Acetyl-CoA + 3 H2O2 + 4 H+ + strcoa (rxn09463; gapfilling)
8 H2O + 8 NAD + 6 O2 + 8 CoA + Octadecynoyl-CoA => 8 NADH + 9 Acetyl-CoA + 6 H2O2 + 9 H+ (rxn09464; gapfilling)
8 H2O + 8 NAD + NADPH + 7 O2 + 8 CoA + Octadecynoyl-CoA => 8 NADH + NADP + 9 Acetyl-CoA + 7 H2O2 + 8 H+ (rxn09465; gapfilling)
8 H2O + 8 NAD + 2 NADPH + 8 O2 + 8 CoA + Octadecynoyl-CoA => 8 NADH + 2 NADP + 9 Acetyl-CoA + 8 H2O2 + 7 H+ (rxn09466; gapfilling)
8 H2O + 8 NAD + 7 O2 + 8 CoA + Octadecenoyl-CoA => 8 NADH + 9 Acetyl-CoA + 7 H2O2 + 9 H+ (rxn09467; gapfilling)
8 H2O + 8 NAD + NADPH + 8 O2 + 8 CoA + Octadecenoyl-CoA => 8 NADH + NADP + 9 Acetyl-CoA + 8 H2O2 + 8 H+ (rxn09468; gapfilling)
7 H2O + 7 NAD + 6 O2 + 7 CoA + Hexadecenoyl-CoA => 7 NADH + 8 Acetyl-CoA + 6 H2O2 + 8 H+ (rxn09469; gapfilling)
7 H2O + 7 NAD + NADPH + 7 O2 + 7 CoA + Hexadecenoyl-CoA => 7 NADH + NADP + 8 Acetyl-CoA + 7 H2O2 + 7 H+ (rxn09470; gapfilling)
6 H2O + 6 NAD + 5 O2 + 6 CoA + Tetradecenoyl-CoA => 6 NADH + 7 Acetyl-CoA + 5 H2O2 + 7 H+ (rxn09471; gapfilling)
6 H2O + 6 NAD + NADPH + 6 O2 + 6 CoA + Tetradecenoyl-CoA => 6 NADH + NADP + 7 Acetyl-CoA + 6 H2O2 + 6 H+ (rxn09472; gapfilling)
H2O + trans-Hexacos-2-enoyl-CoA <=> (S)-3-Hydroxyhexacosyl-CoA (rxn09473; gapfilling)
O2 + Hexacosanoyl-CoA => H2O2 + trans-Hexacos-2-enoyl-CoA (rxn09474; gapfilling)
O2 + H+ + strcoa => H2O2 + (2E)-Octadecenoyl-CoA (rxn09475; gapfilling)
O2 + Palmitoyl-CoA => H2O2 + (2E)-Hexadecenoyl-CoA (rxn09476; gapfilling)
O2 + Myristoyl-CoA => H2O2 + (2E)-Tetradecenoyl-CoA (rxn09477; gapfilling)
O2 + Lauroyl-CoA => H2O2 + (2E)-Dodecenoyl-CoA (rxn09478; gapfilling)
O2 + Decanoyl-CoA => H2O2 + (2E)-Decenoyl-CoA (rxn09479; gapfilling)
CoA + 3-Oxohexacosyl-CoA <=> Acetyl-CoA + Lignoceroyl-CoA (rxn09480; gapfilling)
UTP + N-Acetyl-D-glucosamine1-phosphate => PPi + UDP-N-acetyl-D-galactosamine (rxn09486; gapfilling)
H2O + NADP + L-Glutamate5-semialdehyde <=> NADPH + L-Glutamate + 2 H+ (rxn09487; gapfilling)
Tetrahydrofolate + S-aminomethyldihydrolipoamide => NH3 + 5-10-Methylenetetrahydrofolate + Dihydrolipoamide (rxn09498; gapfilling)
ATP + D-Glucose => ADP + H+ + beta-D-Glucose 6-phosphate (rxn09502; gapfilling)
GDP-mannose + alpha-D-mannosyl-beta-D-mannosyl-diacylchitobiosyldiphosphodolichol <=> GDP + (alpha-D-mannosyl)2-beta-D-mannosyl-diacetylchitobiosyldiphosphodolichol (rxn09506; gapfilling)
GDP-mannose + (alpha-D-mannosyl)3-beta-D-mannosyl-diacetylchitodiphosphodolichol <=> GDP + (alpha-D-Mannosyl)4-beta-D-mannosyl-diacetylchitobiosyldiphosphodolichol (rxn09508; gapfilling)
GDP-mannose + (alpha-D-mannosyl)2-beta-D-mannosyl-diacetylchitobiosyldiphosphodolichol <=> GDP + (alpha-D-mannosyl)3-beta-D-mannosyl-diacetylchitodiphosphodolichol (rxn09509; gapfilling)
H2O + dGTP => Phosphate + H+ + dGDP (rxn09516; gapfilling)
H2O + dGDP => Phosphate + 2 H+ + dGMP (rxn09517; gapfilling)
L-Alanine + GSH <=> Cys-Gly + 5-L-Glutamyl-L-alanine (rxn09521; gapfilling)
FADH2 + Ubiquinone-6 <=> FAD + H+ + Ubiquinol-6 (rxn09522; gapfilling)
H2O + 3',5'-Cyclic CMP <=> CMP + H+ (rxn09559; gapfilling)
GDP + GTP => Phosphate + H+ + GppppG (rxn09564; gapfilling)
ADP + GTP => Phosphate + H+ + P1-(5'-adenosyl),P4-(5'-guanosyl) tetraphosphate (rxn09565; gapfilling)
NAD + GSH + Formaldehyde <=> NADH + H+ + S-Formylglutathione (rxn09567; gapfilling)
0.5 O2 + 2-Octaprenylphenol (5 repeating units) => 2-Octaprenyl-6-hydroxyphenol (5 repeating units) (rxn09568; gapfilling)
0.5 O2 + 2-Octaprenyl-6-methoxyphenol (5 repeating units) => 2-Octaprenyl-6-methoxy-1,4-benzoquinol (5 repeating units) (rxn09570; gapfilling)
0.5 O2 + 2-Octaprenyl3-methyl-6-methoxy-1,4-benzoquinol (5 repeating units) => 2-Octaprenyl-3-methyl-5-hydroxy-6-methoxy-1,4-benzoquinol (5 repeating units) (rxn09571; gapfilling)
S-Adenosyl-L-methionine + 2-Octaprenyl-6-methoxy-1,4-benzoquinol (5 repeating units) <=> S-Adenosyl-homocysteine + H+ + 2-Octaprenyl3-methyl-6-methoxy-1,4-benzoquinol (5 repeating units) (rxn09572; gapfilling)
S-Adenosyl-L-methionine + 2-Octaprenyl-6-hydroxyphenol (5 repeating units) <=> S-Adenosyl-homocysteine + H+ + 2-Octaprenyl-6-methoxyphenol (5 repeating units) (rxn09573; gapfilling)
S-Adenosyl-L-methionine + 2-Octaprenyl-3-methyl-5-hydroxy-6-methoxy-1,4-benzoquinol (5 repeating units) <=> S-Adenosyl-homocysteine + H+ + Ubiquinol-6 (rxn09575; gapfilling)
ATP + Phytosphingosine => ADP + Phytosphingosine 1-phosphate (rxn09578; gapfilling)
H2O + Phytosphingosine 1-phosphate => Phosphate + H+ + Phytosphingosine (rxn09579; gapfilling)
Phytosphingosine 1-phosphate <=> H+ + Phosphoethanolamine + 2-Hydroxy-hexadecanal (rxn09581; gapfilling)
NADPH + O2 + H+ + Ceramide-2 Phytosphingosine:n-C26:0) => H2O + NADP + Ceramide-3 Phytosphingosine:n-C26:0OH) (rxn09600; gapfilling)
NADPH + O2 + H+ + Ceramide-2 Phytosphingosine:n-C24:0) => H2O + NADP + Ceramide-3 Phytosphingosine:n-C24:0OH) (rxn09601; gapfilling)
Phytosphingosine + Hexacosanoyl-CoA => CoA + 2 H+ + Ceramide-2 Phytosphingosine:n-C26:0) (rxn09602; gapfilling)
Phytosphingosine + Lignoceroyl-CoA => CoA + 2 H+ + Ceramide-2 Phytosphingosine:n-C24:0) (rxn09603; gapfilling)
NADPH + O2 + H+ + Ceramide-1 Sphinganine:n-C26:0) => H2O + NADP + Ceramide-2' Sphinganine:n-C26:0OH) (rxn09604; gapfilling)
NADPH + O2 + H+ + Ceramide-1 Sphinganine:n-C24:0) => H2O + NADP + Ceramide-2' Sphinganine:n-C24:0OH) (rxn09605; gapfilling)
Sphinganine + Hexacosanoyl-CoA => CoA + 2 H+ + Ceramide-1 Sphinganine:n-C26:0) (rxn09606; gapfilling)
Sphinganine + Lignoceroyl-CoA => CoA + 2 H+ + Ceramide-1 Sphinganine:n-C24:0) (rxn09607; gapfilling)
NADPH + O2 + H+ + Ceramide-1 Sphinganine:n-C26:0) => H2O + NADP + Ceramide-2 Phytosphingosine:n-C26:0) (rxn09608; gapfilling)
NADPH + O2 + H+ + Ceramide-1 Sphinganine:n-C24:0) => H2O + NADP + Ceramide-2 Phytosphingosine:n-C24:0) (rxn09609; gapfilling)
GTP + Mevalonic acid => GDP + H+ + 5-phosphomevalonate (rxn09615; gapfilling)
O2 + S-Adenosyl-L-methionine + Zymosterol => 2 H2O + S-Adenosyl-homocysteine + H+ + 5,7,22,24(28)-Ergostatetraenol (rxn09619; gapfilling)
3 NADPH + 3 O2 + 2 H+ + 4,4-dimethylzymosterol => 4 H2O + 3 NADP + intermediate-methylzymosterol-I (rxn09622; gapfilling)
NADPH + H+ + zymosterol intermediate 2 <=> NADP + Zymosterol (rxn09623; gapfilling)
NAD + intermediate-methylzymosterol-I => NADH + CO2 + intermediate-methylzymosterol-II (rxn09626; gapfilling)
NADPH + H+ + 4,4-dimethylcholesta-8,14,24-trienol <=> NADP + 4,4-dimethylzymosterol (rxn09629; gapfilling)
2 H2O + TPP => 2 Phosphate + 2 H+ + Thiamin (rxn09632; gapfilling)
ATP + NADH + L-2-Aminoadipate => NAD + PPi + AMP + 2-Aminoadipate 6-semialdehyde (rxn09637; gapfilling)
ATP + NADPH + L-2-Aminoadipate => NADP + PPi + AMP + 2-Aminoadipate 6-semialdehyde (rxn09638; gapfilling)
H2O + O2 + N1-Acetylspermidine => H2O2 + 3-Aminopropanal + N-Acetylputrescine (rxn09878; gapfilling)
Acetyl-CoA + Spermine => CoA + H+ + N1-Acetylspermine (rxn09880; gapfilling)
O-Acetyl-L-serine + Selenide <=> Acetate + H+ + L-Selenocysteine (rxn09886; gapfilling)
2,3-Dihydroxy-3-methylvalerate <=> H2O + (R)-2-Oxo-3-methylpentanoate (rxn09889; gapfilling)
H2O + NAD + L-Isoleucine <=> NADH + NH3 + H+ + (R)-2-Oxo-3-methylpentanoate (rxn09896; gapfilling)
ATP + 2 L-Threonine => ADP + Phosphate + H+ + Thr-Thr (rxn09898; gapfilling)
ATP + L-Alanine + L-Valine => ADP + Phosphate + H+ + Ala-Val (rxn09899; gapfilling)
ATP + L-Serine + L-Valine => ADP + Phosphate + H+ + Ser-Val (rxn09900; gapfilling)
ATP + Glycine + L-Leucine => ADP + Phosphate + H+ + Gly-Leu (rxn09901; gapfilling)
ATP + L-Serine + L-Leucine => ADP + Phosphate + H+ + Ser-Leu (rxn09902; gapfilling)
ATP + L-Alanine + L-Leucine => ADP + Phosphate + H+ + Ala-Leu (rxn09903; gapfilling)
ATP + L-Leucine + L-Threonine => ADP + Phosphate + H+ + Thr-Leu (rxn09904; gapfilling)
ATP + L-Alanine + L-Isoleucine => ADP + Phosphate + H+ + Ala-Ile (rxn09905; gapfilling)
ATP + L-Serine + L-Isoleucine => ADP + Phosphate + H+ + Ser-Ile (rxn09906; gapfilling)
ATP + Glycine + L-Methionine => ADP + Phosphate + H+ + Gly-Met (rxn09907; gapfilling)
ATP + Glycine + L-Alanine => ADP + Phosphate + H+ + L-alanylglycine (rxn09908; gapfilling)
ATP + L-Alanine + L-Methionine => ADP + Phosphate + H+ + Ala-Met (rxn09909; gapfilling)
ATP + L-Serine + L-Methionine => ADP + Phosphate + H+ + Ser-Met (rxn09910; gapfilling)
ATP + L-Methionine + L-Threonine => ADP + Phosphate + H+ + Thr-Met (rxn09911; gapfilling)
ATP + 2 L-Methionine => ADP + Phosphate + H+ + Met-Met (rxn09912; gapfilling)
ATP + Glycine + L-Phenylalanine => ADP + Phosphate + H+ + Gly-Phe (rxn09913; gapfilling)